Starch biosynthesis in Solanum lycopersicum (Tomato) (Lycopersicon esculentum)

Class: Glycan biosynthesis

Member: Fructokinase-2, gene FRK2, UniProt Q42896, EC 2.7.1.4
  D-fructose + ATP = D-fructose 6-phosphate + ADP + H(+) [RHEA:16125]
Member: Glucose-1-phosphate adenylyltransferase small subunit, chloroplastic, UniProt Q42882, EC 2.7.7.27
  alpha-D-glucose 1-phosphate + ATP + H(+) = ADP-alpha-D-glucose + diphosphate [RHEA:12120]
  Regulation: Activated by 3'phosphoglycerate, inhibited by orthophosphate. Allosteric regulation.
  Location: Plastid, chloroplast
  Function: This protein plays a role in synthesis of starch. It catalyzes the synthesis of the activated glycosyl donor, ADP-glucose from Glc-1-P and ATP.
